snp (ZFIN:ZDB-GENE-070117-2397)
GO-CAM causal activity model. Organism: Danio rerio.

Annotated activities:
- ZDB-GENE-070117-2397 acts causally upstream of or within iridophore differentiation [PMID 9007256]